A biochemical reaction

## Equation
D-Altronate <=> 2-Dehydro-3-deoxy-D-gluconate + H2O

## Compounds
- H2O (C00001, H2O)
- 2-Dehydro-3-deoxy-D-gluconate (C00204, C6H10O6)
- D-Altronate (C00817, C6H12O7)

## Substrate-product pairs
- 2-Dehydro-3-deoxy-D-gluconate / D-Altronate (RC00543)

## Pathways
- Pentose and glucuronate interconversions (map00040)
- Metabolic pathways (map01100)
- Microbial metabolism in diverse environments (map01120)

## Modules
- D-Galacturonate degradation (bacteria), D-galacturonate => pyruvate + D-glyceraldehyde-3P (M00631)

The reaction described above: D-altronate hydro-lyase (2-dehydro-3-deoxy-D-gluconate-forming)
KEGG reaction R01540

## Enzymes
- altronate dehydratase (EC 4.2.1.7)

## Orthologs
- altronate hydrolase (uxaA, K01685): E. coli uxaA
- altronate dehydratase small subunit (uxaA1, K16849)
- altronate dehydratase large subunit (uxaA2, K16850)

## Cross-references
- RHEA: 15960
